Organism: Homo sapiens
Source: PhosphoSitePlus regulatory sites

Modified sites with a known effect (10):
- Y150 phosphorylation: GKEALKFyTDPSYFF | function: molecular association, regulation; intracellular localization | process: cytoskeletal reorganization | protein binding: Abi-1 (induced) | PMID 15657136
- S308 phosphorylation: PPAPPLGsPPGPKPG | function: molecular association, regulation | process: cell motility, altered; cytoskeletal reorganization | note: regulates WRC (WAVE2 regulatory complex) interaction with Arp2/3 and lamellipodial protrusion | PMID 21419341
- S343 phosphorylation: PPPVGFGsPGTPPPP | function: molecular association, regulation | process: cell motility, altered; cytoskeletal reorganization | note: regulates WRC (WAVE2 regulatory complex) interaction with Arp2/3 and lamellipodial protrusion | PMID 21419341
- T346 phosphorylation: VGFGSPGtPPPPSPP | function: molecular association, regulation | process: cell motility, altered; cytoskeletal reorganization | note: regulates WRC (WAVE2 regulatory complex) interaction with Arp2/3 and lamellipodial protrusion | PMID 21419341
- S351 phosphorylation: PGTPPPPsPPSFPPH | function: molecular association, regulation | process: cell motility, altered; cytoskeletal reorganization | note: regulates WRC (WAVE2 regulatory complex) interaction with Arp2/3 and lamellipodial protrusion | PMID 21419341
- S482 phosphorylation: RRIAVEYsDSEDDSS | function: activity, inhibited | process: cytoskeletal reorganization | PMID 19012317
- S484 phosphorylation: IAVEYSDsEDDSSEF | function: activity, inhibited | process: cytoskeletal reorganization | PMID 19012317
- S488 phosphorylation: YSDSEDDsSEFDEDD | function: activity, inhibited | process: cytoskeletal reorganization | PMID 19012317
- S489 phosphorylation: SDSEDDSsEFDEDDW | function: activity, inhibited | process: cytoskeletal reorganization | PMID 19012317
- S497 phosphorylation: EFDEDDWsD______ | function: activity, inhibited | process: cytoskeletal reorganization | PMID 19012317

Protein: WASF2 (WASP family member 2)
Protein type: Actin-binding; Motility/polarity/chemotaxis
UniProt: Q9Y6W5
